An speculated miRNA expression regulation pathway related to hormone metabolism(a) Certain auxin response factor (ARF) family members are directly regulated by miRNAs (miR160 and miR167)
Analysis of promoters of microRNAs from a Glycine max degradome library  . Yi-qiang Han, et al. J Zhejiang Univ Sci B. 2014 Feb;15(2):125-132. PMC3924388, F3

An speculated miRNA expression regulation pathway related to hormone metabolism(a) Certain auxin response factor (ARF) family members are directly regulated by miRNAs (miR160 and miR167). (b) A possible negative feedback regulatory loop involving miR160, miR167, and certain ARF family members. Numerous copies of the ARF recognition motif are found in the putative promoter regions of MIR160d, MIR160f, MIR167a, and MIR167g. Also, numerous copies of gibberellin (GA) response (GAR) elements are found in the putative promoter regions of MIR160f, MIR160g, MIR160h, MIR167a, MIR167c, MIR167d, and MIR167i. We speculate that GA regulates miRNAs to inhibit the formation of auxin

Automatic matches of the figure's words to Homo sapiens gene names (unchecked): ARF6
